124-1 (cpd09162) in ModelSEED biochemistry

formula C37H43O14, charge -1, mass 711.0; SMILES C[C@@H]1O[C@@H](O[C@@H]2C[C@H](c3ccc4c(c3O)C(=O)c3cc([O-])c5c(c3C4=O)C(=O)C[C@](C)(O)C5)O[C@H](C)[C@H]2O)CC[C@@H]1O[C@H]1C[C@@H](O)[C@H](O)[C@@H](C)O1; InChIKey LQZSLYLITYAWSH-PYRLTDJXSA-M

KEGG C12409

Formed in:
- 104-2 + dTDP-beta-D-olivose + dTDP-beta-L-rhodinose <=> 2 H+ + 2 dTDP + 124-1 (rxn04497)
- dTDP-D-olivose + 104-2 + dTDP-beta-L-rhodinose <=> 2 H+ + 2 dTDP + 124-1 (rxn15634)